Prazosin
Oryctolagus cuniculus, Comparative Toxicogenomics Database, MeSH D011224

Interactions in context:
- Prazosin binds to and results in decreased activity of ADRA2A protein (PMID 8397342)
- Prazosin inhibits the reaction [Phenylephrine results in increased expression of NPPB mRNA] (PMID 17257893)
- Prazosin inhibits the reaction [Phenylephrine results in decreased expression of SLC8A1 mRNA] (PMID 17257893)

Effects on cell and tissue processes:
- Prazosin inhibits the reaction [Norepinephrine results in increased vasoconstriction], in Kidney, Blood Vessels (PMID 6092385)
- Prazosin inhibits the reaction [Phenylephrine results in increased vasoconstriction], in Kidney, Blood Vessels (PMID 6092385)
